SYCP2L: innate immunity interactions
Curated in InnateDB. Organism: Homo sapiens.

APP physically associates with SYCP2L (physical association). protein array, PMID 21832049